Thioredoxin reductase (trxB, b0888, UniProt P0A9P4); also called TRXR

Organism: Escherichia coli K-12 MG1655
EC: 1.8.1.9
Location: Cytoplasm
General function: Involved in oxidation-reduction process
Specific function: Thioredoxin + NADP(+) = thioredoxin disulfide + NADPH

Reactions
Thioredoxin + NADP <=> Thioredoxin disulfide + NADPH + Hydrogen ion
2 NADPH + 2 Hydrogen ion + Methylselenic acid <=> 2 NADP + 2 Water + Methaneselenol
oxidized thioredoxin + NADPH + Hydrogen ion => reduced thioredoxin + NADP
Hydrogen ion + NADPH + Oxidized Thioredoxin => NADP + Reduced Thioredoxin
Thioredoxin + NADP => thioredoxin disulfide + NADPH

Metabolites
Hydrogen ion; Hydrogen selenide; NADP; NADPH; Selenite; Thioredoxin; Water

Gene Ontology
Component: cell part; cytoplasm; intracellular part
Function: adenyl nucleotide binding; antioxidant activity; binding; catalytic activity; FAD or FADH2 binding; nucleoside binding; oxidoreductase activity; purine nucleoside binding; thioredoxin-disulfide reductase activity
Process: cellular metabolic process; metabolic process; oxidation reduction; oxygen and reactive oxygen species metabolic process; removal of superoxide radicals; superoxide metabolic process

References
PMID 9278503, PMID 8380150, PMID 16738553, PMID 2067578, PMID 10595539, PMID 10947986, PMID 8905232, PMID 7934832, PMID 3288628, PMID 1575737, PMID 8114095